CAZyme families acting on acholetin

Family to substrate map curated by dbCAN from CAZy.

GH94: acholetin phosphorylase (EC 2.4.1.-)